aerobic respiration I (cytochrome c)

12 reactions in ModelSEED biochemistry, ordered through shared intermediates.

1. dihydronicotinamide adenine dinucleotide-coenzyme Q reductase (rxn08975): NADH + H+ + Ubiquinone-8 => NAD + Ubiquinol-8. EC 1.6.5.2, 1.6.5.3, 1.6.5.9
2. fumarate reductase complex (i.e. FRD, involved in anaerobic respiration, repressed in aerobic respiration) (rxn09272): Succinate + Ubiquinone-8 => Fumarate + Ubiquinol-8. EC 1.3.5.1, 1.3.99.1
3. dihydronicotinamide adenine dinucleotide-coenzyme Q reductase (rxn36772): NADH + H+ + Ubiquinone-9 => NAD + ubiquinol(9). EC 1.6.5.2, 1.6.5.3
4. dihydronicotinamide adenine dinucleotide-coenzyme Q reductase (rxn36773): NADH + H+ + Ubidecarenone => NAD + ubiquinol(10). EC 1.6.5.2, 1.6.5.3
5. fumarate reductase complex (i.e. FRD, involved in anaerobic respiration, repressed in aerobic respiration) (rxn37562): Succinate + Ubiquinone-9 => Fumarate + ubiquinol(9). EC 1.3.5.1
6. fumarate reductase complex (i.e. FRD, involved in anaerobic respiration, repressed in aerobic respiration) (rxn37563): Succinate + Ubidecarenone => Fumarate + ubiquinol(10). EC 1.3.5.1
7. ubiquinol-cytochrome c oxidoreductase (rxn16999): 2 Cytochromes-C-Oxidized + Ubiquinols <=> 2 H+ + 2 Cytochromes-C-Reduced + Ubiquinones. EC 1.10.2.2
8. complex IV (mitochondrial electron transport) (rxn19357): O2 + 4 H+ + 4 Cytochromes-C-Reduced <=> 2 H2O + 4 Cytochromes-C-Oxidized. EC 1.9.3.1
9. dihydronicotinamide adenine dinucleotide-coenzyme Q reductase (rxn20240): NADH + H+ + Ubiquinones <=> NAD + Ubiquinols. EC 1.6.5.-, 1.6.5.3, 1.6.5.9
10. fumarate reductase complex (i.e. FRD, involved in anaerobic respiration, repressed in aerobic respiration) (rxn27229): Succinate + Ubiquinones <=> Fumarate + Ubiquinols. EC 1.3.5.1
11. Complex I dehydrogenase (rxn37688): NADH [inside] + 5 H+ [inside] + Ubiquinones [inside] <=> NAD [inside] + 4 H+ [outside] + Ubiquinols [inside]. EC 1.6.5.3, 7.1.1.2
12. unnamed reaction (rxn44249): O2 [inside] + 8 H+ [inside] + 4 Cytochromes-C-Reduced [outside] <=> 2 H2O [inside] + 4 H+ [outside] + 4 Cytochromes-C-Oxidized [outside]. EC 1.9.3.1

Classes: Aerobic Respiration; Electron Transfer; ; Generation of Precursor Metabolite and Energy

Contains: aerobic respiration II (cytochrome c) (yeast)